Drug group: Topoisomerase inhibitor
KEGG drug group DG01529

Class
- Antineoplastic

Members
- Topoisomerase I inhibitor
- DG00725  Topotecan
- D08618  Topotecan (BAN)
- D02168  Topotecan hydrochloride (USAN); Nogitecan hydrochloride (JAN)  <JP/US>
- DG00726  Irinotecan
- D08086  Irinotecan (INN)
- D01061  Irinotecan hydrochloride (USP); Irinotecan hydrochloride hydrate (JP19)  <JP/US>
- D10642  Irinotecan sucrosofate (USAN)
- DG01267  Etirinotecan pegol
- D10367  Etirinotecan pegol (USAN/INN)
- D10422  Etirinotecan pegol tetrahydrochloride (USAN)
- D10427  Etirinotecan pegol tetratriflutate (USAN)
- D03225  Belotecan hydrochloride (USAN)
- D01432  Exatecan mesylate (USAN); Exatecan mesilate hydrate (JAN)
- D03954  Edotecarin (USAN/INN)
- D04031  Rubitecan (USAN/INN)
- D04822  Lurtotecan dihydrochloride (USAN)
- D05385  Pegamotecan (USAN)
- D09327  Cositecan (USAN)
- D09679  Tenifatecan (USAN/INN)
- D10464  Firtecan pegol (USAN/INN)
- D12919  Samrotecan (USAN/INN)
- D12977  Pamirtecan (USAN)
- D13047  Brengitecan (USAN)
- D13150  Tocentecan (USAN/INN)
- D13317  Pelitecan (USAN)
- Topoisomerase II inhibitor
- DG00693  Etoposide
- D00125  Etoposide (JP19/USP/INN)  <JP/US>
- D04107  Etoposide phosphate (USAN)  <US>
- D02698  Teniposide (USP/INN)
- DG00696  Doxorubicin
- D03899  Doxorubicin (USAN/INN)
- D01275  Doxorubicin hydrochloride (JP19/USP)  <JP/US>
- DG00697  Daunorubicin
- D07776  Daunorubicin (INN)
- D01264  Daunorubicin hydrochloride (JP19/USP)  <JP/US>
- D10787  Daunorubicin citrate
- DG00698  Epirubicin
- D07901  Epirubicin (INN)
- D02214  Epirubicin hydrochloride (JP19/USP)  <JP/US>
- DG00700  Idarubicin
- D08062  Idarubicin (INN)
- D01747  Idarubicin hydrochloride (JP19/USP)  <JP/US>
- DG00701  Mitoxantrone
- D08224  Mitoxantrone (INN)
- D02166  Mitoxantrone hydrochloride (JAN/USP)  <JP/US>
- DG00702  Pirarubicin
- D01885  Pirarubicin (JP19/INN)
- D08386  Pirarubicin hydrochloride  <JP>
- DG00703  Amrubicin
- D08854  Amrubicin (USAN/INN)
- D07100  Amrubicin hydrochloride (JAN/USAN)  <JP>
- DG00704  Pixantrone
- D05522  Pixantrone (USAN/INN)
- D09654  Pixantrone dimaleate (USAN)
- D02321  Amsacrine (USAN/INN)
- D08024  Vosaroxin (USAN)
- D01404  Sobuzoxane (JAN)  <JP>
- DG01268  Amonafide
- D10090  Amonafide (USAN)
- D10091  Amonafide l-malate (USAN)
- D03602  Crisnatol mesylate (USAN)
- D04498  Idronoxil (USAN/INN)
- D04685  Ledoxantrone trihydrochloride (USAN)
- D08871  Berubicin hydrochloride (USAN)
- D08981  Quarfloxin (USAN)
- D12844  Naxtarubicin (USAN)
- Aclarubicin
- D02756  Aclarubicin (USAN/INN)
- D01911  Aclarubicin hydrochloride (JP19)  <JP>
- D03977  Elsamitrucin (USAN/INN)
